A KEGG ortholog group

[Pathways]
  Maturity onset diabetes of the young (map04950)

[Functional classification]
  KEGG Orthology (KO) > Brite Hierarchies > Protein families: genetic information processing > Transcription factors
  KEGG Orthology (KO) > Brite Hierarchies > Protein families: signaling and cellular processes > Nuclear receptors
  Transcription factors > Eukaryotic type > Zinc finger > Cys4 Fushi tarazu-F1-like
  Nuclear receptors > 5. Fushi tarazu-F1 like > 5A. Fushi tarazu-F1 like receptor

Name of this ortholog: nuclear receptor subfamily 5 group A member 2
KEGG ortholog K08027
Symbol: NR5A2, FTF

[Genes in model organisms]
  Homo sapiens (human): NR5A2
  Mus musculus (house mouse): Nr5a2
  Rattus norvegicus (rat): Nr5a2
  Danio rerio (zebrafish): nr5a2, nr5a1b, nr5a5, nr5a1a

[References]
  Li M et al. Cloning and characterization of a novel human hepatocyte transcription factor, hB1F, which binds and activates enhancer II of hepatitis B virus. J Biol Chem 273:29022-31 (1998) PMID:9786908
